EC 3.4.24.50: bothrolysin (BRENDA)
Reaction: Cleavage of Gln4-/-His, Ser9-/-His and Ala14-/-Leu of insulin B chain and Pro-/-Phe of angiotensin I
Class: Hydrolases > Acting on peptide bonds (peptidases) > Metalloendopeptidases
Synonyms: Bothrops metalloendopeptidase J, J Protease

Protein in Bothrops jararaca: jararaca snake [Tanizaki 1989]; studied in [Tanizaki 2004]
Substrates and products in Bothrops jararaca: angiotensin I + H2O -> Asp-Arg-Val-Tyr-Ile-His-Pro + Phe-His-Leu (cleavage of Pro-Phe) [Tanizaki 1989]; Insulin B-chain + H2O -> Hydrolyzed insulin B-chain (cleavage of Gln4-His, Ser9-His and Ala14-Leu) [Tanizaki 1989]; angiotensin I + H2O -> Asp-Arg-Val-Tyr-Ile-His-Pro + Phe-His-Leu [Tanizaki 2004]; casein + H2O -> ? [Tanizaki 2004]; insulin B chain + H2O -> FVNQ + HLCGS + HLVEA + LYLVCGERGFFYTPKA [Tanizaki 2004]
Metals and ions in Bothrops jararaca: Ca2+ (activates) [Tanizaki 1989]; Ca2+ (increases reaction velocity, half-maximum activation at 0.4 mM) [Tanizaki 2004]
Inhibitors (-) in Bothrops jararaca: 1,10-phenanthroline (+ 4 mM Ca2+: 85% inhibition) [Tanizaki 1989]; 5,5'-dithiobis(2-nitrobenzoic acid) (1 mM: 70% inhibition, in presence of 2 mM Ca2+: 30% inhibition) [Tanizaki 1989]; EDTA (0.1 mM: complete inhibition) [Tanizaki 1989]; phosphoramidon, leupeptin, epoxysuccinyl derivatives e.g. E-64, Ep-475 or Ep-479, all 0.5 mM, are no inhibitors [Tanizaki 1989]; 1,10-phenanthroline (totally inhibits at 0.1 mM) [Tanizaki 2004]; DM43 (serum from opossum, inhibits the fibrinogenolytic activity of bothrolysin and forms a stable complex with it) [Tanizaki 2004]; DTNB (inhibitory, partially prevented by addition of Ca2+) [Tanizaki 2004]; EDTA (totally inhibits at 0.1 mM) [Tanizaki 2004]; not inhibited by phosphoramidon at 0.5 mM and E-64 and its derivates [Tanizaki 2004]; Protein inhibitor (from blood plasma of Bothrops jararaca, completely inhibits) [Tanizaki 2004]
Source tissue in Bothrops jararaca: venom [Tanizaki 1989, Tanizaki 2004]
Subunits in Bothrops jararaca: monomer (1 * 23000, Bothrops jararaca, SDS-PAGE) [Tanizaki 1989]
Molecular weight in Bothrops jararaca: 23000 Da (1 * 23000, Bothrops jararaca, SDS-PAGE) [Tanizaki 1989]; 23000 Da [Tanizaki 2004]
pH optimum in Bothrops jararaca: 8.8 (assay at) [Tanizaki 1989]
Temperature optimum in Bothrops jararaca: 37 °C (assay at) [Tanizaki 1989]
Purification in Bothrops jararaca: partial [Tanizaki 1989]; by column chromatography [Tanizaki 2004]
Names used in Bothrops jararaca: J Protease [Tanizaki 2004]

References:
[Tanizaki 1989] Tanizaki, M.M.; Zingali, R.B.; Kawazaki, H.; Imajoh, S.; Yamazaki, S.; Suzuki, K. Purification and some characteristics of a zinc metalloprotease from the venom of Bothrops jararaca (jararaca) (1989), Toxicon, 27, 747-755.
[Tanizaki 2004] Tanizaki, M.M. Bothrolysin (2004), Handbook Of Proteolytic Enzymes(Barrett,A. J. ,Rawlings,N. D. ,Woessner,J. F. ,Eds. )Academic Press, 1, 657-658.